Reaction: NADPH + O2 + Campesterol <-> H2O + NADP+ + 22alpha-Hydroxy-campesterol (SABIO-RK)
Pathways: Biosynthesis of secondary metabolites; Brassinosteroid biosynthesis; Metabolic pathways
KEGG Reaction: R07445
MetaNetX Reaction: MNXR152473
MetaCyc Reaction: RXN-4225

Arabidopsis thaliana: With NADH or NADPH as one donor, and incorporation of one atom of oxygen (EC 1.14.13), CYP90B1 (O64989). Source: Arabidopsis CYP90B1 catalyses the early C-22 hydroxylation of C27, C28 and C29 sterols (PMID 16460510).
  - O2 + NADPH + Campesterol => H2O + NADP+ + 22alpha-Hydroxy-campesterol; recombinant; pH 7.25, 30 °C; concentration(NADPH) 0.002 M, concentration(Campesterol) 0 to 2.5e-05 M, kcat/Km(Campesterol) 3e+04 M^-1 s^-1, concentration(unknown compound) 2.5e-08 M, kcat 0.03 s^-1, Km(Campesterol) 3.5e-07 M